Cdipt: innate immunity interactions
Curated in InnateDB. Organism: Mus musculus.

Foxa1 physically associates with Cdipt promoter (physical association; Cdipt DNA). chromatin immunoprecipitation assay, hepatoma cell line, PMID 14521963